Organism: Rattus norvegicus
Source: CORUM
Cell line: retinal Mueller cells
Purification: coimmunoprecipitation; cross-linking studies
Reference: PMID 16206160

Subunits (2):
- Snta1 (syntrophin, alpha 1): Snta1 protein
- Aqp4 (aquaporin 4): Aquaporin-4

Complex: Aqp4-alpha-syntrophin complex, retinal Mueller cells
The authors describe that interactions between the DGC, Kir4.1, and AQP4 may influence the efficiency of the glial (K+)o buffering function.
Functions: cation transmembrane transporter activity; cation transport; ion channel activity; plasma membrane
